Kit receptor signaling pathway
Gallus gallus pathway, WikiPathways WP774
This pathway was inferred from Homo sapiens pathway WP304(r21319)] with a 77% conversion rate.
Classified as: Stem Cell Factor signaling pathway

Kit is a receptor protein tyrosine kinase, which is a receptor for stem cell factor or kit ligand. Signaling through Kit is important for formation of red cells, lymphocytes, mast cells and platelets among others. Binding of Kit receptor to stem cell factor leads to an intracellular cascade of events that includes activation of PI 3-kinase, Src family kinases and PLC gamma. Activating mutations in the Kit receptor are associated with several human malignancies include leukemias, gastrointestinal stromal tumors and mastocytomas.

Source: NetPath http://www.netpath.org/pathways?path_id=NetPath_6

NetPath 6; cellmap:6 - Kit Receptor Signaling Pathway. The Kit Receptor signaling pathway was kindly reviewed by Imke Ehlers in Peter Besmer’s lab.  This cancer signaling pathway is available at Cancer Cell Map (http://cancer.cellmap.org) and NetPath (http://www.netpath.org) and is part of a collaborative project between the Computational Biology Center at Memorial Sloan-Kettering Cancer Center (http://cbio.mskcc.org), PandeyLab at Johns Hopkins University (http://pandeylab.igm.jhmi.edu) and Institute of Bioinformatics (http://www.ibioinformatics.org).  If you use this pathway, you must cite the Cancer Cell Map and NetPath websites until the pathway is published.

http://cancer.cellmap.org; http://www.netpath.org

Steps of the pathway:
- KITLG -> KITLG
- KIT is linked to p85 complex
- KIT -> STAT5A
- KIT -> RCJMB04_5a10 (PRKCA)
- p85 complex -> PIK3R1
- p85 complex -> PIK3R2
- PIK3R1 -> CRK
- CRK -> CRK
- STAT5A -> STAT5B (STAT5A)
- RCJMB04_5a10 (PRKCA) -> KIT
- KIT is linked to D
- KIT -> PTPN11
- KIT is linked to SHC1
- KIT -> GRB2
- SHC1 -> KIT
- SHC1 -> GRB2
- GRB2 -> SOS1
- SOS1 -> HRAS
- HRAS -> RAF1
- RAF1 -> MAP2K1
- CBL -> PIK3R1
- CBL is linked to CBL
- SOCS1 -> VAV1
- SOCS1 -> VAV2
- CRKL -> CBL
- PTPN6 -> KIT
- PTPN6 -> CRK
- DOK1 -> DOK1 (dashed line)
- DOK1 -> SRC
- DOK1 -> RASA1
- TEC is linked to DOK1
- TEC is linked to LYN
- TEC -> LYN
- JAK2 is linked to GRB10
- JAK2 -> RCJMB04_17i9 (STAT1)
- GRB10 -> AKT1
- AKT1 -> BAD
- RCJMB04_17i9 (STAT1) -> HCK
- RCJMB04_17i9 (STAT1) -> STAT5B (STAT5A)
- RPS6KA1 -> MITF
- MITF -> MITF
- MITF -> EP300
- MAPK1 (MAPK3) -> MITF
- STAT3 -> STAT5A

Also drawn, without a connecting line: SH3KBP1

Gene products (62): GRB7, PIK3R1, PIK3R2, SHC1, CRCBL, GRB2, SOCS6, SOCS4, SOCS5, CISH, CLTC, CRK, SRC, PLCE1, JAK2, GRAPL, PTPRU, STAP1, PRKCA, PLCG1, STAT1, STAT5A, PIK3CG, SH2B1, GRB10, AKT1, TEC, LYN, DOK1, PTPN6, PTPN11, RPS6KA1, MITF, MAPK3, ABL1, INPP5D, FGR, HCK, YES1, RASA1, FES, CRKL, CBL, SOCS1, VAV2, MATK, SOS1, EP300, FYN, PRKCB, HRAS, RAF1, SPRED2, SPRED1, SH3KBP1, CBLB, BTK, KIT, KITLG, MAP2K1, STAT3, MPDZ

Diagram labels: Accession Number: NetPath 6; cellmap:6; Receptor; CY->PM; Ligand; Molecule in the pathway; Proteins in a complex interaction; Enzyme complex; Molecular association; (Protein-protein interaction); Reaction through unknown mechanisms/molecules; Autophosphorlation; Acetylation; Deacetylation; Glycosylation; Methylation; Demethylation; Palmitoylation; Phosphorylation; Dephosphorylation; Proteolytic cleavage; Sumoylation; Desumoylation; Ubiquitination; Deubiquitination; Activation; Inhibition; Recruitment; Control; Translocation; Cytoplasm; Extracellular; Endosome; Endoplasmic reticulum; Golgi apparatus; Mitochondrion; Nucleus; Plasma Membrane